Pqbp1 (MGI:MGI:1859638)
Organism: Mus musculus, Homo sapiens
Type: Gene Ontology causal activity model

Annotated activities:
- Pqbp1 acts causally upstream of or within regulation of RNA splicing [sequence orthology: GO_REF:0000008]
- Pqbp1 acts causally upstream of or within regulation of dendrite morphogenesis (occurs in cerebral cortex neuron) [mutant phenotype: PMID 23512658]
- Pqbp1 acts causally upstream of or within cytoplasmic stress granule assembly [sequence orthology: PMID 21933836]
- Pqbp1 has ribonucleoprotein complex binding; input SF3B1 [sequence orthology: GO_REF:0000008]
Other statements:
- Pqbp1 (located in cytoplasm (part of cerebral cortex; part of CNS neuron (sensu Vertebrata))) [direct assay: PMID 21933836]
- Pqbp1 (located in cytoplasmic stress granule) [direct assay: PMID 21933836]
- Pqbp1 (located in neuronal ribonucleoprotein granule (part of cerebral cortex; part of CNS neuron (sensu Vertebrata))) [direct assay: PMID 21933836]
- Pqbp1 (located in nuclear speck (part of cerebral cortex neuron)) [direct assay: PMID 23512658]
- Pqbp1 (located in nucleus (part of CNS neuron (sensu Vertebrata); part of cerebral cortex)) [direct assay: PMID 21933836]